Relations of Homo sapiens SMC1A in PhosphoSitePlus, through Pathway Commons

SMC1A has its phosphorylation controlled by ATM [PMID 11877376, 11877377, 12447382, 12607003, 12607005, 14695167 and 52 more]; ATR [PMID 11877376, 11877377, 12447382, 12607003, 12607005, 14695167 and 45 more].
SMC1A has its state changed by ATM [PMID 11877376, 11877377, 12447382, 12607003, 12607005, 14695167 and 52 more]; ATR [PMID 11673449, 11877376, 11877377, 12447382, 12607003, 12607005 and 47 more].